Automatic matches of the figure's words to Homo sapiens gene names (unchecked): HLA-DRB1, MTHFR, CBS

Caption: Schematic representations of mammalian homocysteine metabolism. Homocysteine metabolism is at the intersection of two main pathways: remethylation and transsulfuration pathway. Intracellular folate cycling is tightly connected to the remethylation pathway, in which methionine is activated by condensation with adenosine triphosphate (ATP) to yield the ubiquitous methyl donor, SAM, which is transformed into SAH by donating its methyl group to the substrates of methylation reactions. Subsequently, SAH gives rise to homocysteine in a reversible reaction that favors SAH over homocysteine production. The transsulfuration process is catalyzed by two vitamin B6-dependent enzymes: CBS and CSE. Hcy can be sequentially converted into cystathionine and then cysteine by CBS and CSE and subsequently results in the generation of H2S and other by-products including homoserine, pyruvate, GSH, taurine, and serine as well. MS, methionine synthase; THF, tetrahydrofolate; MTHFR, methylene tetrahydrofolatereductase; BHMT, betaine-homocysteine S-methyltransferase; DMG, dimethylglycine; SAM, S-adenosyl methionine; SAH, S-adenosylhomocysteine; CBS, cystathionine β-synthase; CSE, cystathionine γ-lyase; GSH, glutathione.
Paper: Homocysteine Triggers Inflammatory Responses in Macrophages through Inhibiting CSE-H2S Signaling via DNA Hypermethylation of CSE Promoter. Jiao-Jiao Li, et al. Int J Mol Sci. 2015 Jun;16(6):12560-12577. PMC4490461, F6
Pathway figure: Schematic representations of mammalian homocysteine metabolism
